Caption: Contribution of endogenous H2O2 elevation in CVP neurons to ventricular arrhythmogenesis and related therapeutic strategy in T2DM. In the T2DM state, the oxidative stress, as evidenced by endogenous H2O2 elevation and lowered catalase occurred in CVP neurons. Consequently, endogenous H2O2 elevation reduced the neuronal excitability through reduction of the N-type Ca2+ channel expression and activation. H2O2 overproduction in CVP neurons further attenuated the cardiac vagal activation and enhanced the susceptibility to ventricular arrhythmogenesis, including the inducibility of ventricular arrhythmias in anesthetized rats and MI-evoked ventricular arrhythmias in conscious rats. Reduction of cytosolic H2O2 levels in the AVG through in vivo Ad.CAT gene transfection markedly increased T2DM-reduced expression and activation of N-type Ca2+ channels, intracellular Ca2+ levels, and cell excitability of CVP neurons. Ad.CAT gene transfection subsequently improved impaired cardiac vagal function and suppressed ventricular arrhythmogenesis in T2DM. Therefore, targeting H2O2-N-type Ca2+ channel signaling pathway could be a potential therapeutic strategy to improve the withdrawal of cardiac vagal activation and suppress ventricular arrhythmias in T2DM patients with MI.
Paper: Hydrogen Peroxide Scavenging Restores N-Type Calcium Channels in Cardiac Vagal Postganglionic Neurons and Mitigates Myocardial Infarction-Evoked Ventricular Arrhythmias in Type 2 Diabetes Mellitus. Dongze Zhang, et al. Front Cardiovasc Med. 2022;9:871852. PMC9082497, F11
Pathway figure: Hydrogen Peroxide Scavenging Restores N-Type Calcium Channels in Cardiac Vagal Postganglionic Neurons and Mitigates Myocardial Infarction-Evoked Ventricular Arrhythmias in Type 2 Diabetes Mellitus
